Organism: Dechloromonas aromatica (strain RCB)

Sub-pathway: 1,4-dihydroxy-2-naphthoate from chorismate
Step 2 of 7: 2-succinyl-5-enolpyruvyl-6-hydroxy-3-cyclohexene-1-carboxylate synthase, gene menD (Daro_2345), UniProt Q47DK0, EC 2.2.1.9
  isochorismate + 2-oxoglutarate + H(+) = 5-enolpyruvoyl-6-hydroxy-2-succinyl-cyclohex-3-ene-1-carboxylate + CO2 [RHEA:25593]
  Cofactors: Mg(2+), Mn(2+), thiamine diphosphate
  Evidence for the pathway: by sequence model

Pathway: 1,4-dihydroxy-2-naphthoate biosynthesis (quinol/quinone metabolism) in Dechloromonas aromatica (strain RCB).
